1-(1Z-octadecenyl)-2-(4Z,7Z,10Z,13Z,16Z,19Z-docosahexaenoyl)-sn-glycero-3-phosphoethanolamine + L-serine = 1-(1Z-octadecenyl)-2-(4Z,7Z,10Z,13Z,16Z,19Z-docosahexaenoyl)-sn-glycero-3-phospho-L-serine + ethanolamine
Rhea reaction RHEA:41496

Left side:
- 1-(1Z-octadecenyl)-2-(4Z,7Z,10Z,13Z,16Z,19Z-docosahexaenoyl)-sn-glycero-3-phosphoethanolamine [1-(1Z-octadecenyl)-2-(4Z,7Z,10Z,13Z,16Z,19Z-docosahexaenoyl)-sn-glycero-3-phosphoethanolamine zwitterion]: CHEBI:78263; formula C45H78NO7P, charge 0; SMILES CC/C=C\C/C=C\C/C=C\C/C=C\C/C=C\C/C=C\CCC(=O)O[C@H](CO/C=C\CCCCCCCCCCCCCCCC)COP(=O)([O-])OCC[NH3+]
- L-serine [L-serine zwitterion]: CHEBI:33384; formula C3H7NO3, charge 0; SMILES [NH3+][C@@H](CO)C(=O)[O-]
Right side:
- 1-(1Z-octadecenyl)-2-(4Z,7Z,10Z,13Z,16Z,19Z-docosahexaenoyl)-sn-glycero-3-phospho-L-serine [1-(1Z-octadecenyl)-2-(4Z,7Z,10Z,13Z,16Z,19Z-docosahexaenoyl)-sn-glycero-3-phosphoserine(1−)]: CHEBI:78264; formula C46H77NO9P, charge -1; SMILES CC/C=C\C/C=C\C/C=C\C/C=C\C/C=C\C/C=C\CCC(=O)O[C@H](CO/C=C\CCCCCCCCCCCCCCCC)COP(=O)([O-])OC[C@H]([NH3+])C(=O)[O-]
- ethanolamine [ethanolaminium(1+)]: CHEBI:57603; formula C2H8NO, charge 1; SMILES [NH3+]CCO
Reaction SMILES (left to right): CC/C=C\C/C=C\C/C=C\C/C=C\C/C=C\C/C=C\CCC(=O)O[C@H](CO/C=C\CCCCCCCCCCCCCCCC)COP(=O)([O-])OCC[NH3+].[NH3+][C@@H](CO)C(=O)[O-]>>CC/C=C\C/C=C\C/C=C\C/C=C\C/C=C\C/C=C\CCC(=O)O[C@H](CO/C=C\CCCCCCCCCCCCCCCC)COP(=O)([O-])OC[C@H]([NH3+])C(=O)[O-].[NH3+]CCO
Status: approved, chemically balanced.
Specific form of: a 1-O-(1Z-alkenyl)-2-acyl-sn-glycero-3-phosphoethanolamine + L-serine = 1-O-(1Z-alkenyl)-2-acyl-sn-glycero-3-phospho-L-serine + ethanolamine (RHEA:41632)

Enzymes curated in Swiss-Prot (7 proteins, 7 organisms):
- Mus musculus (Mouse): Ptdss2, Phosphatidylserine synthase 2 (Q9Z1X2; physiological direction left-to-right; experimental; PMID:23071296)
- Cricetulus griseus (Chinese hamster) (Cricetulus barabensis griseus): PTDSS2, Phosphatidylserine synthase 2 (O08888; physiological direction left-to-right; by similarity)
- Danio rerio (Zebrafish) (Brachydanio rerio): ptdss2, Phosphatidylserine synthase 2 (E7EY42; physiological direction left-to-right; by similarity)
- Gallus gallus (Chicken): PTDSS1, Phosphatidylserine synthase 2 (E1BYA3; physiological direction left-to-right; by similarity)
- Homo sapiens (Human): PTDSS2, Phosphatidylserine synthase 2 (Q9BVG9; physiological direction left-to-right; by similarity)
- Rattus norvegicus (Rat): Ptdss2, Phosphatidylserine synthase 2 (B2GV22; physiological direction left-to-right; by similarity)
- Xenopus tropicalis (Western clawed frog) (Silurana tropicalis): ptdss2, Phosphatidylserine synthase 2 (Q08D11; physiological direction left-to-right; by similarity)

Literature: PMID:23071296
